Pathway figure: Transcriptome Analysis on the Inflammatory Cell Infiltration of Nonalcoholic Steatohepatitis in Bama Minipigs Induced by a Long-Term High-Fat, High-Sucrose Diet
Paper: Transcriptome Analysis on the Inflammatory Cell Infiltration of Nonalcoholic Steatohepatitis in Bama Minipigs Induced by a Long-Term High-Fat, High-Sucrose Diet. Jihan Xia, et al. PLoS One. 2014;9(11):e113724. PMC4240652, Figure 6
Candidate Homo sapiens genes, from OCR of the figure and alias matching: JAK3, SHE, CXCR3, TIAM1, RHOA, CRK

Caption: The genes in the red box represent differentially expressed genes between the HFHSD group and the control group in RNA-seq analysis. All other genes had no obvious differences in this experiment.
